Hydrolysis: reactions of human microbiome metabolites

Source: MiMeDB, the Microbial Metabolites Database

Reactions (main precursor => main product)
PC(22:1(13Z)/18:1(9Z)) => Octadecenoate (N-C18:1); enzyme: Lipid droplet phospholipase 1; found in 1 microbe; source RHEA
PC(22:2(13Z,16Z)/18:1(9Z)) => Octadecenoate (N-C18:1); enzyme: Lipid droplet phospholipase 1; found in 1 microbe; source RHEA
PC(22:4(7Z,10Z,13Z,16Z)/18:1(9Z)) => Octadecenoate (N-C18:1); enzyme: Lipid droplet phospholipase 1; found in 1 microbe; source RHEA
PC(24:0/18:1(9Z)) => Octadecenoate (N-C18:1); enzyme: Lipid droplet phospholipase 1; found in 1 microbe; source RHEA
PC(24:1(15Z)/18:1(9Z)) => Octadecenoate (N-C18:1); enzyme: Lipid droplet phospholipase 1; found in 1 microbe; source RHEA
PC(10:0/14:0) => tetradecanoate (n-C14:0); enzyme: Lipid droplet phospholipase 1; found in 1 microbe; source RHEA
PC(12:0/14:0) => tetradecanoate (n-C14:0); enzyme: Lipid droplet phospholipase 1; found in 1 microbe, among them Saccharomyces cerevisiae; source RHEA
PC(14:1(9Z)/14:0) => tetradecanoate (n-C14:0); enzyme: Lipid droplet phospholipase 1; found in 1 microbe, among them Saccharomyces cerevisiae; source RHEA
PC(18:1(11Z)/14:0) => tetradecanoate (n-C14:0); enzyme: Lipid droplet phospholipase 1; found in 1 microbe; source RHEA
PC(18:1(9Z)/14:0) => tetradecanoate (n-C14:0); enzyme: Lipid droplet phospholipase 1; found in 1 microbe; source RHEA
PC(20:1(11Z)/14:0) => tetradecanoate (n-C14:0); enzyme: Lipid droplet phospholipase 1; found in 1 microbe; source RHEA
PC(20:2(11Z,14Z)/14:0) => tetradecanoate (n-C14:0); enzyme: Lipid droplet phospholipase 1; found in 1 microbe; source RHEA
PC(20:3(5Z,8Z,11Z)/14:0) => tetradecanoate (n-C14:0); enzyme: Lipid droplet phospholipase 1; found in 1 microbe; source RHEA
PC(20:3(8Z,11Z,14Z)/14:0) => tetradecanoate (n-C14:0); enzyme: Lipid droplet phospholipase 1; found in 1 microbe; source RHEA
PC(20:4(5Z,8Z,11Z,14Z)/14:0) => tetradecanoate (n-C14:0); enzyme: Lipid droplet phospholipase 1; found in 1 microbe; source RHEA
PC(20:4(8Z,11Z,14Z,17Z)/14:0) => tetradecanoate (n-C14:0); enzyme: Lipid droplet phospholipase 1; found in 1 microbe; source RHEA
PC(22:1(13Z)/14:0) => tetradecanoate (n-C14:0); enzyme: Lipid droplet phospholipase 1; found in 1 microbe; source RHEA
PC(22:2(13Z,16Z)/14:0) => tetradecanoate (n-C14:0); enzyme: Lipid droplet phospholipase 1; found in 1 microbe; source RHEA
PC(22:5(4Z,7Z,10Z,13Z,16Z)/14:0) => tetradecanoate (n-C14:0); enzyme: Lipid droplet phospholipase 1; found in 1 microbe; source RHEA
PC(22:5(7Z,10Z,13Z,16Z,19Z)/14:0) => tetradecanoate (n-C14:0); enzyme: Lipid droplet phospholipase 1; found in 1 microbe; source RHEA
PC(16:1(9Z)/16:1(9Z)) => PC(16:1(9Z)/0:0); enzyme: Lipid droplet phospholipase 1; found in 1 microbe; source RHEA
PC(16:1(9Z)/18:1(11Z)) => PC(16:1(9Z)/0:0); enzyme: Lipid droplet phospholipase 1; found in 1 microbe; source RHEA
PC(16:1(9Z)/18:1(9Z)) => PC(16:1(9Z)/0:0); enzyme: Lipid droplet phospholipase 1; found in 1 microbe; source RHEA
PC(18:1(9Z)/18:1(11Z)) => PC(18:1(9Z)/0:0); enzyme: Lipid droplet phospholipase 1; found in 1 microbe; source RHEA
PC(18:1(9Z)/18:1(9Z)) => PC(18:1(9Z)/0:0); enzyme: Lipid droplet phospholipase 1; found in 1 microbe; source RHEA
PC(18:1(9Z)/18:2(9Z,12Z)) => PC(18:1(9Z)/0:0); enzyme: Lipid droplet phospholipase 1; found in 1 microbe; source RHEA
PC(18:1(9Z)/16:0) => LysoPC(18:1(9Z)); enzyme: Lipid droplet phospholipase 1; found in 1 microbe; source RHEA
PC(18:1(9Z)/18:4(6Z,9Z,12Z,15Z)) => LysoPC(18:1(9Z)); enzyme: Lipid droplet phospholipase 1; found in 1 microbe; source RHEA
PC(18:1(9Z)/20:2(11Z,14Z)) => LysoPC(18:1(9Z)); enzyme: Lipid droplet phospholipase 1; found in 1 microbe; source RHEA
PC(18:1(9Z)/20:3(5Z,8Z,11Z)) => LysoPC(18:1(9Z)); enzyme: Lipid droplet phospholipase 1; found in 1 microbe
PC(18:1(9Z)/20:4(8Z,11Z,14Z,17Z)) => LysoPC(18:1(9Z)); enzyme: Lipid droplet phospholipase 1; found in 1 microbe; source RHEA
PC(18:1(9Z)/22:1(13Z)) => LysoPC(18:1(9Z)); enzyme: Lipid droplet phospholipase 1; found in 1 microbe; source RHEA
PC(18:1(9Z)/24:0) => LysoPC(18:1(9Z)); enzyme: Lipid droplet phospholipase 1; found in 1 microbe; source RHEA
PC(18:1(9Z)/24:1(15Z)) => LysoPC(18:1(9Z)); enzyme: Lipid droplet phospholipase 1; found in 1 microbe; source RHEA
PC(16:1(9Z)/16:0) => LysoPC(16:1(9Z)); enzyme: Lipid droplet phospholipase 1; found in 1 microbe; source RHEA
PC(16:1(9Z)/20:2(11Z,14Z)) => LysoPC(16:1(9Z)); enzyme: Lipid droplet phospholipase 1; found in 1 microbe; source RHEA
PC(16:1(9Z)/20:3(5Z,8Z,11Z)) => LysoPC(16:1(9Z)); enzyme: Lipid droplet phospholipase 1; found in 1 microbe; source RHEA
PC(16:1(9Z)/20:4(8Z,11Z,14Z,17Z)) => LysoPC(16:1(9Z)); enzyme: Lipid droplet phospholipase 1; found in 1 microbe; source RHEA
PC(16:1(9Z)/22:5(4Z,7Z,10Z,13Z,16Z)) => LysoPC(16:1(9Z)); enzyme: Lipid droplet phospholipase 1; found in 1 microbe; source RHEA
PC(16:1(9Z)/24:1(15Z)) => LysoPC(16:1(9Z)); enzyme: Lipid droplet phospholipase 1; found in 1 microbe; source RHEA
PC(18:1(11Z)/16:0) => LysoPC(18:1(11Z)); enzyme: Lipid droplet phospholipase 1; found in 1 microbe; source RHEA
PC(18:1(11Z)/18:4(6Z,9Z,12Z,15Z)) => LysoPC(18:1(11Z)); enzyme: Lipid droplet phospholipase 1; found in 1 microbe; source RHEA
PC(18:1(11Z)/20:2(11Z,14Z)) => LysoPC(18:1(11Z)); enzyme: Lipid droplet phospholipase 1; found in 1 microbe; source RHEA
PC(18:1(11Z)/20:3(5Z,8Z,11Z)) => LysoPC(18:1(11Z)); enzyme: Lipid droplet phospholipase 1; found in 1 microbe; source RHEA
PC(18:1(11Z)/20:4(8Z,11Z,14Z,17Z)) => LysoPC(18:1(11Z)); enzyme: Lipid droplet phospholipase 1; found in 1 microbe; source RHEA
PC(18:1(11Z)/22:1(13Z)) => LysoPC(18:1(11Z)); enzyme: Lipid droplet phospholipase 1; found in 1 microbe; source RHEA
PC(18:1(11Z)/24:0) => LysoPC(18:1(11Z)); enzyme: Lipid droplet phospholipase 1; found in 1 microbe; source RHEA
PC(18:1(11Z)/24:1(15Z)) => LysoPC(18:1(11Z)); enzyme: Lipid droplet phospholipase 1; found in 1 microbe; source RHEA
PC(18:1(11Z)/18:1(11Z)) => LysoPC(18:1(11Z)); enzyme: Lipid droplet phospholipase 1; found in 1 microbe; source RHEA
PC(18:1(11Z)/18:1(9Z)) => LysoPC(18:1(11Z)); enzyme: Lipid droplet phospholipase 1; found in 1 microbe; source RHEA
PC(18:2(9Z,12Z)/16:0) => LysoPC(18:2(9Z,12Z)); enzyme: Lipid droplet phospholipase 1; found in 1 microbe; source RHEA
PC(18:2(9Z,12Z)/18:1(11Z)) => LysoPC(18:2(9Z,12Z)); enzyme: Lipid droplet phospholipase 1; found in 1 microbe; source RHEA
PC(18:2(9Z,12Z)/18:4(6Z,9Z,12Z,15Z)) => LysoPC(18:2(9Z,12Z)); enzyme: Lipid droplet phospholipase 1; found in 1 microbe; source RHEA
PC(18:2(9Z,12Z)/20:2(11Z,14Z)) => LysoPC(18:2(9Z,12Z)); enzyme: Lipid droplet phospholipase 1; found in 1 microbe; source RHEA
PC(18:2(9Z,12Z)/20:3(5Z,8Z,11Z)) => LysoPC(18:2(9Z,12Z)); enzyme: Lipid droplet phospholipase 1; found in 1 microbe; source RHEA
PC(18:2(9Z,12Z)/20:4(8Z,11Z,14Z,17Z)) => LysoPC(18:2(9Z,12Z)); enzyme: Lipid droplet phospholipase 1; found in 1 microbe; source RHEA
PC(18:2(9Z,12Z)/22:0) => LysoPC(18:2(9Z,12Z)); enzyme: Lipid droplet phospholipase 1; found in 1 microbe; source RHEA
PC(18:2(9Z,12Z)/22:1(13Z)) => LysoPC(18:2(9Z,12Z)); enzyme: Lipid droplet phospholipase 1; found in 1 microbe; source RHEA
PC(18:2(9Z,12Z)/24:0) => LysoPC(18:2(9Z,12Z)); enzyme: Lipid droplet phospholipase 1; found in 1 microbe; source RHEA
PC(20:4(5Z,8Z,11Z,14Z)/18:1(11Z)) => LysoPC(20:4(5Z,8Z,11Z,14Z)); enzyme: Lipid droplet phospholipase 1; found in 1 microbe; source RHEA
PC(20:4(5Z,8Z,11Z,14Z)/22:0) => LysoPC(20:4(5Z,8Z,11Z,14Z)); enzyme: Lipid droplet phospholipase 1; found in 1 microbe; source RHEA
PC(20:4(8Z,11Z,14Z,17Z)/18:1(11Z)) => LysoPC(20:4(8Z,11Z,14Z,17Z)); enzyme: Lipid droplet phospholipase 1; found in 1 microbe; source RHEA
PC(20:4(8Z,11Z,14Z,17Z)/22:0) => LysoPC(20:4(8Z,11Z,14Z,17Z)); enzyme: Lipid droplet phospholipase 1; found in 1 microbe; source RHEA
PC(10:0/14:1(11Z)) => LysoPC(10:0); enzyme: Lipid droplet phospholipase 1; found in 1 microbe; source RHEA
PC(10:0/15:1(11Z)) => LysoPC(10:0); enzyme: Lipid droplet phospholipase 1; found in 1 microbe; source RHEA
PC(10:0/15:1(9Z)) => LysoPC(10:0); enzyme: Lipid droplet phospholipase 1; found in 1 microbe; source RHEA
PC(10:0/16:0) => LysoPC(10:0); enzyme: Lipid droplet phospholipase 1; found in 1 microbe; source RHEA
PC(10:0/16:1(9Z)) => LysoPC(10:0); enzyme: Lipid droplet phospholipase 1; found in 1 microbe; source RHEA
PC(10:0/18:1(11Z)) => LysoPC(10:0); enzyme: Lipid droplet phospholipase 1; found in 1 microbe; source RHEA
PC(10:0/18:1(9Z)) => LysoPC(10:0); enzyme: Lipid droplet phospholipase 1; found in 1 microbe; source RHEA
PC(10:0/22:1(11Z)) => LysoPC(10:0); enzyme: Lipid droplet phospholipase 1; found in 1 microbe
PC(10:0/22:1(9Z)) => LysoPC(10:0); enzyme: Lipid droplet phospholipase 1; found in 1 microbe; source RHEA
PC(10:0/23:1(11Z)) => LysoPC(10:0); enzyme: Lipid droplet phospholipase 1; found in 1 microbe; source RHEA
PC(10:0/23:1(9Z)) => LysoPC(10:0); enzyme: Lipid droplet phospholipase 1; found in 1 microbe; source RHEA
PC(10:0/24:1(11Z)) => LysoPC(10:0); enzyme: Lipid droplet phospholipase 1; found in 1 microbe; source RHEA
PC(10:0/24:1(9Z)) => LysoPC(10:0); enzyme: Lipid droplet phospholipase 1; found in 1 microbe; source RHEA
PC(10:0/25:1(11Z)) => LysoPC(10:0); enzyme: Lipid droplet phospholipase 1; found in 1 microbe; source RHEA
PC(10:0/25:1(9Z)) => LysoPC(10:0); enzyme: Lipid droplet phospholipase 1; found in 1 microbe; source RHEA
PC(10:0/26:1(11Z)) => LysoPC(10:0); enzyme: Lipid droplet phospholipase 1; found in 1 microbe; source RHEA
PC(10:0/26:1(9Z)) => LysoPC(10:0); enzyme: Lipid droplet phospholipase 1; found in 1 microbe; source RHEA